Ortholog: two-component system, sporulation sensor kinase B
KEGG ortholog K07697
Symbol: kinB
EC: 2.7.13.3

[Pathways]
* Two-component system (map02020)

[Functional classification]
* KEGG Orthology (KO) > Brite Hierarchies > Protein families: metabolism > Protein kinases
* KEGG Orthology (KO) > Brite Hierarchies > Protein families: signaling and cellular processes > Two-component system
* Enzymes > 2. Transferases > 2.7  Transferring phosphorus-containing groups > 2.7.13  Protein-histidine kinases > 2.7.13.3  histidine kinase
* Protein kinases > Histidine kinases > Spo family [OT]
* Two-component system > Spo family > KinABCDE-Spo0FA (sporulation control)

[Genes in model organisms]
* Bacillus subtilis subsp. subtilis 168: kinB

[Cross-references]
* COG: COG0642
* GO: 0000155

[References]
* Jiang M et al. Multiple histidine kinases regulate entry into stationary phase and sporulation in Bacillus subtilis. Mol Microbiol 38:535-42 (2000) doi:10.1046/j.1365-2958.2000.02148.x
* Trach KA and Hoch JA. Multisensory activation of the phosphorelay initiating sporulation in Bacillus subtilis: identification and sequence of the protein kinase of the alternate  pathway. Mol Microbiol 8:69-79 (1993) PMID:8497199
